Organism: Influenza A virus (A/Memphis/10/1996(H1N1))
EC: 3.2.1.18
Specific function: Catalyzes the removal of terminal sialic acid residues from viral and cellular glycoconjugates. Cleaves off the terminal sialic acids on the glycosylated HA during virus budding to facilitate virus release. Additionally helps virus spread through the circulation by further removing sialic acids from the cell surface. These cleavages prevent self-aggregation and ensure the efficient spread of the progeny virus from cell to cell. Otherwise, infection would be limited to one round of replication. Described as a receptor-destroying enzyme because it cleaves a terminal sialic acid from the cellular receptors. May facilitate viral invasion of the upper airways by cleaving the sialic acid moieties on the mucin of the airway epithelial cells. Likely to plays a role in the budding process through its association with lipid rafts during intracellular transport. May additionally display a raft-association independent effect on budding. Plays a role in the determination of host range restriction on replication and virulence. Sialidase activity in late endosome/lysosome traffic seems to enhance virus replication.
Domains: Neur (PF00064)

## Gene Ontology
Biological process: viral budding from plasma membrane; carbohydrate metabolic process
Cellular component: virion membrane; host cell plasma membrane; integral to membrane
Molecular function: exo-alpha-(2->8)-sialidase activity; exo-alpha-(2->6)-sialidase activity; exo-alpha-(2->3)-sialidase activity; metal ion binding

Protein: Neuraminidase (gene NA, UniProt A3DRP3, HMDBP14299)